Organism: Bartonella henselae (strain ATCC 49882 / DSM 28221 / CCUG 30454 / Houston 1) (Rochalimaea henselae)

Member: 2-dehydro-3-deoxyphosphooctonate aldolase, gene kdsA (BH05710), UniProt Q6G409, EC 2.5.1.55
  D-arabinose 5-phosphate + phosphoenolpyruvate + H2O = 3-deoxy-alpha-D-manno-2-octulosonate-8-phosphate + phosphate [RHEA:14053]
  Location: Cytoplasm
  Evidence for the pathway: by sequence model
Member: 3-deoxy-manno-octulosonate cytidylyltransferase, gene kdsB (BH02360), UniProt Q6G4U6, EC 2.7.7.38
  3-deoxy-alpha-D-manno-oct-2-ulosonate + CTP = CMP-3-deoxy-beta-D-manno-octulosonate + diphosphate [RHEA:23448]
  Location: Cytoplasm
  Function: Activates KDO (a required 8-carbon sugar) for incorporation into bacterial lipopolysaccharide in Gram-negative bacteria.
  Evidence for the pathway: by sequence model

Pathway: lipopolysaccharide biosynthesis (bacterial outer membrane biogenesis) in Bartonella henselae (strain ATCC 49882 / DSM 28221 / CCUG 30454 / Houston 1) (Rochalimaea henselae).
